MNXR177511: tyraminase

Reaction: Aldehydes (MNXM491164) + Primary-Amines (MNXM680780) + H2O2 (MNXM732620) = a secondary aliphatic amine (MNXM731502) + O2 (MNXM735438) + H2O (WATER)
Not balanced or not checked.
Compounds:
- Aldehydes (MNXM491164; seedM:cpd22319), CHO*, charge 0, SMILES [*]C([H])=O
- Primary-Amines (MNXM680780; seedM:cpd27915), CH5N*, charge 1, SMILES [*]C([H])([H])[N+]([H])([H])[H]
- H2O2 (MNXM732620; chebi:16240), H2O2, charge 0, SMILES [H]OO[H]
- a secondary aliphatic amine (MNXM731502; chebi:58855), CH4N*2, charge 1, SMILES [*]C[NH2+][*]
- O2 (MNXM735438; chebi:15379), O2, charge 0, SMILES O=O
- H2O (WATER; mnx:WATER), H2O, charge 0, SMILES [H]O[H]
EC numbers: 1.4.3.4 (monoamine oxidase)

The same reaction in each source database:
- ModelSEED rxn25691 (tyraminase; MAO; MAO A; MAO B; MAO-A; MAO-B; RXN-9598.c; adrenalin oxidase; adrenaline oxidase; amine oxidase (ambiguous); amine oxidase (flavin-containing); amine:oxygen oxidoreductase (deaminating); amine:oxygen oxidoreductase (deaminating) (flavin-containing); epinephrine oxidase; monoamine oxidase; monoamine oxidase A; monoamine oxidase B; monoamine:O2 oxidoreductase (deaminating); polyamine oxidase (ambiguous); serotonin deaminase; spermidine oxidase (ambiguous); spermine oxidase (ambiguous); tyramine oxidase): H2O + O2 + Monoamines = H2O2 + Aldehydes + Primary-Amines
- ModelSEED rxn25692 (tyraminase; MAO; MAO A; MAO B; MAO-A; MAO-B; RXN-9598.m; adrenalin oxidase; adrenaline oxidase; amine oxidase (ambiguous); amine oxidase (flavin-containing); amine:oxygen oxidoreductase (deaminating); amine:oxygen oxidoreductase (deaminating) (flavin-containing); epinephrine oxidase; monoamine oxidase; monoamine oxidase A; monoamine oxidase B; monoamine:O2 oxidoreductase (deaminating); polyamine oxidase (ambiguous); serotonin deaminase; spermidine oxidase (ambiguous); spermine oxidase (ambiguous); tyramine oxidase): H2O + O2 + Monoamines = H2O2 + Aldehydes + Primary-Amines
